Organism: Arabidopsis thaliana
EC: 2.6.1.11

Reactions catalysed
N-Acetyl-L-glutamate 5-semialdehyde + L-Glutamic acid => Oxoglutaric acid + N-Acetylornithine

Function
Involved in the biosynthesis of citrulline (By similarity). Essential gene that modulates defense response to pathogenic bacteria, conferring susceptibility and repressing salicylic acid (SA) accumulation.

Enzyme or complex: Acetylornithine aminotransferase, chloroplastic/mitochondrial (WIN1, UniProt Q9M8M7)